Organism: Homo sapiens

Regulation collected from pathway and interaction resources:
1. TRPM7 (Transient receptor potential cation channel subfamily M member 7) acts on [this gene product] [PhosphoSite, REACH, iPTMnet; PMID 19137675, 28226242]
2. CTNNB1 (Catenin beta-1) represses transcription of [this gene product] [TFactS; PMID 16132617]
3. E2F4 (Transcription factor E2F4) regulates transcription of [this gene product] [HTRIdb; PMID 17531812]
4. FOXP3 (Forkhead box protein P3) regulates transcription of [this gene product] [HTRIdb; PMID 20554955]
5. Phosphorylation at Ser2 by TRPM7 [PhosphoSite, REACH; PMID 28226242]
6. Phosphorylation at Thr54 by TRPM7 [PhosphoSite, REACH; PMID 28226242]

Intercellular roles and location: intracellular

Target: TMOD1
Identifier: P28289
Protein name: Tropomodulin-1